Complex: Actin-related protein 2/3 complex
Organism: Saccharomyces cerevisiae S288C
Complex Portal accession: CPX-607
Also called: ARP complex; actin-related protein complex.; ARP2-ARP3-ARPC1-ARPC2-ARPC3-ARPC4-ARPC5 complex
Assembly: Heteroheptamer

Assembles branched actin networks capable of generating protrusive force and resisting mechanical deformation by stimulating new filament growth from the side of existing actin filaments associated with regions of the plasma membrane. Purified Arp2/3 complex is inactive but stimulates rapid actin polymerization in the presence of activator proteins, the most potent type being the VCA (Verprolin, cofilin, acidic) domain-containing Wiskott-Aldrich syndrome protein (WASP) family members. The Arp2/3 complex appears to bind VCA and an existing actin filament in a cooperative manner. Upon activation, ARP2 and ARP3 move into the side-by-side arrangement of consecutive actin subunits along the short pitch helical axis of an actin filament, mimicking a filamentous actin dimer and creating a template for new filament assembly. The process appears to be ATP-dependent.

Gene Ontology: ATP binding (GO:0005524); actin cytoskeleton (GO:0015629); Arp2/3 protein complex (GO:0005885); actin nucleation (GO:0045010); actin binding (GO:0003779); Arp2/3 complex-mediated actin nucleation (GO:0034314)

Components:
- ARP2 (Actin-related protein 2, UniProt P32381), 1 copy
- ARC19 (Actin-related protein 2/3 complex subunit 4, UniProt P33204), 1 copy
- ARC40 (Actin-related protein 2/3 complex subunit 1, UniProt P38328), 1 copy
- ARC15 (Actin-related protein 2/3 complex subunit 5, UniProt P40518), 1 copy
- ARP3 (Actin-related protein 3, UniProt P47117), 1 copy
- ARC35 (Actin-related protein 2/3 complex subunit 2, UniProt P53731), 1 copy
- ARC18 (Actin-related protein 2/3 complex subunit 3, UniProt Q05933), 1 copy

Evidence: biological system reconstruction evidence based on inference from background scientific knowledge used in manual assertion (ECO:0005547)
References: PMID 16990851